CSK: pathway-derived functional interactions
Reactome functional interaction network. Organism: Homo sapiens.

- CSK acts on [activation, same complex, shared input] SHC1.
- CSK acts on [activation, same complex] IRS1.
- CSK acts on [activation] BLK, CBL, CTNNB1, FGR, FYN, HCK, HRAS, MAPK3, PIK3CA, PIK3R1, RHOA, STAT5A, YES1.
- CSK acts on [catalysis, same complex, shared input] CD274, PDCD1, PDCD1LG2.
- CSK acts on [catalysis] HLA-DPA1, HLA-DPB1, HLA-DQA1, HLA-DQA2, HLA-DQB1, HLA-DQB2, HLA-DRB3, HLA-DRB4, HLA-DRB5, TRAC, TRAV19, TRAV29DV5, TRAV8-4, TRBC1, TRBV12-3, TRBV7-9.
- CSK acts on and is acted on by [activation, catalysis] CD247, CD3D, CD3E, CD3G, CD4, GRB2, HLA-DRA, HLA-DRB1, LCK.
- CSK acts on and is acted on by [activation, same complex] JAK2.
- CSK acts on and is inhibited (-) by [activation, inhibition] SPRY1, SPRY2, SPRY4.
- CSK inhibits (-) [activation, inhibition] PTPRC.
- CSK is acted on by [activation, inhibition] CD79A, CD79B.
- CSK is acted on by [activation] B2M, CD8A, CD8B, CDK4, DOK1, FCGR2B, HLA-A, NCOA3, PRKAR1A, PRKAR2A, PRKAR2B, PRKCA, PRKCB, TRAV3, TRB, ZAP70.
- CSK is acted on by [catalysis, same complex, shared input] EGF, PTPN11.
- CSK is acted on by [catalysis, same complex] EGFR.
- CSK is acted on by [catalysis] AREG, BTC, EPGN, EREG, GAB1, HBEGF, TGFA.
- CSK is functionally linked, without direction, to [activation, inhibition, same complex, shared input] PAG1, SRC.
- CSK is functionally linked, without direction, to [activation, inhibition] LYN.
- CSK is functionally linked, without direction, to [same complex, same reaction] BDNF.
- CSK is functionally linked, without direction, to [same complex, shared input] APBB1IP, FGA, FGB, FGG, FLT3, FLT3LG, FN1, IGF-I, INS, ITGA2B, ITGB3, KIT-LIGAND, NGF, NRG1, NRG2, NRG3, NTF3, PTPN6, RAP1A, RAP1B, RASA1, RHOH, TFF1, TFF2, TFF3, TLN1, VWF.
- CSK is functionally linked, without direction, to [same complex] ACTN1, ACTN3, BCAR1, C-ERBB-3, CAPN1, CSF2RB, ERBB4, IL3, IL3RA, IL6R, ITGB1, LRPPRC, PTPN22, PXN, VCL.
- CSK is functionally linked, without direction, to [shared input] ESR1, HER2, NRG4, PELP1.
- CSK is inhibited by (-) [inhibition] PTPRJ.